# GEMM_RNA_motif regulon

Organism: Oceanobacillus iheyensis HTE831
Source: RegPrecise 3
Regulator type: RNA regulatory element
Size: 1 genes in 1 operons
Method: comparative genomics reconstruction; positions are relative to the first gene's start codon

Regulated operons:
Operon sinR
  Element: CCTCAGAAAAAGGCA... at -315 (score 72.7)
  sinR (OB2524): SinR, regulator of post-exponential-phase responses genes (competence and sporulation)

Biological process: Second messenger response
Effector: Cyclic diguanylate
Regulator family: RF01051
Regulog: GEMM_RNA_motif - Bacillales
